Genetically-defined metabolic reprogramming in cancer
Genetically-defined metabolic reprogramming in cancer. Andrew R. Mullen, et al. Trends Endocrinol Metab. ;23(11):552-559. PMC3466334, F3

(A) Succinate dehydrogenase (SDH) and fumarate hydratase (FH) are TCA cycle enzymes and tumor suppressors. In normal cells, succinate and fumarate are generated through oxidative metabolism of glutamine-derived α-KG (gray arrows). Subsequent metabolism around the TCA cycle generates citrate for lipid synthesis. SDH and FH deficiency interrupt this pathway, with accumulation of succinate and fumarate, respectively. FH-deficient cells redirect TCA cycle metabolism in two ways (red arrows). First, the cells shunt succinyl-CoA into a pathway of heme biosynthesis and degradation, culminating in the secretion of bilirubin. Inhibiting Heme Oxygenase-1 (HMOX1) in this pathway selectively kills cells with FH deficiency. Second, in order to produce citrate, the cells use reductive carboxylation of glutamine-derived α-KG. IDH1 and/or IDH2 participate in this reaction, and subsequent metabolism of citrate produces acetyl-CoA for fatty acid/lipid synthesis, and other TCA cycle intermediates like oxaloacetate and malate, which are normally produced downstream of FH. (B) Keap1 is an electrophile sensor. In the absence of fumarate and other electrophiles, Keap1 negatively regulates the transcription factor Nrf2, targeting it for degradation. In FH-deficient cells, cysteine residues on Keap1 are modified by fumarate-dependent succination, in which cysteine is converted to S-(2-succinyl)-cysteine. Nrf2, now active, can activate the transcription of genes involved in the antioxidant response. Abbreviations: Ac-CoA, acetyl-CoA; Succ-CoA, succinyl-CoA; OAA, oxaloacetate; HMOX1, heme oxygenase-1; IDH1/2, isocitrate dehydrogenase isoforms 1 and 2; Cys, cysteine.

Candidate Homo sapiens genes, from OCR of the figure and alias matching: FH, IDH1, IDH2, KEAP1
